PICSAR (Homo sapiens): relations recorded in Comparative Toxicogenomics Database

PICSAR is affected by benzo[a]pyrene [PMID 27901495].